S-adenosylmethioninamine biosynthesis in Dianthus caryophyllus (Carnation) (Clove pink)

Class: Amine and polyamine biosynthesis

Sub-pathway: S-adenosylmethioninamine from S-adenosyl-L-methionine
Step 1 of 1: S-adenosylmethionine decarboxylase proenzyme 1, gene SAMDC1, UniProt Q39676, EC 4.1.1.50
  S-adenosyl-L-methionine + H(+) = S-adenosyl 3-(methylsulfanyl)propylamine + CO2 [RHEA:15981]
  Cofactors: pyruvate
Step 1 of 1: S-adenosylmethionine decarboxylase proenzyme 2, gene SAMDC2, UniProt Q39677, EC 4.1.1.50
  S-adenosyl-L-methionine + H(+) = S-adenosyl 3-(methylsulfanyl)propylamine + CO2 [RHEA:15981]
  Cofactors: pyruvate
